MIR424 (microRNA 424)
Signalling relations curated in SPIKE. Organism: Homo sapiens.

Upstream: SPI1 activates (+) MIR424 by translational regulation [Rosa 2007, PMID 18056638]
Downstream: MIR424 inhibits (-) FGFR1. Luciferase activity assay [Mouillet 2010, PMID 20065103]
Downstream: MIR424 inhibits (-) MAP2K1. Luciferase activity assay [Mouillet 2010, PMID 20065103]
Downstream: MIR424 inhibits (-) PLAG1. Luciferase activity assay [Pallasch 2009, PMID 19692702]
Downstream: MIR424 inhibits (-) NFIA [Rosa 2007, PMID 18056638]